PDE4A: innate immunity interactions
Curated in InnateDB. Organism: Homo sapiens.

- EP300 interacts with PDE4A (physical association; PDE4A dna). chromatin immunoprecipitation assays, T cell, T-lymphocyte cell line, PMID 15286281
- PDE4A interacts with SQSTM1 (physical association). anti tag coimmunoprecipitation, epithelial cell, cervical cancer cell line, PMID 20600853; affinity chromatography technology, PMID 20600853